# MOCO_RNA_motif - Thermoanaerobacterales

Organism: Thermoanaerobacterales
Source: RegPrecise 3
Regulator type: RNA regulatory element
Genomes: Thermoanaerobacter ethanolicus X514 (9 genes); Carboxydothermus hydrogenoformans Z-2901 (4 genes); Moorella thermoacetica ATCC 39073 (5 genes); Caldicellulosiruptor saccharolyticus DSM 8903 (7 genes); Anaerocellum thermophilum DSM 6725 (7 genes)

Regulated gene orthologs, most conserved first:
- moaA (Molybdenum cofactor biosynthesis protein MoaA): 4 of 5 genomes (Teth514_1392, CHY_0802, Csac_0977, Athe_0829)
- moaC (Molybdenum cofactor biosynthesis protein MoaC): 4 of 5 genomes (Teth514_1393, CHY_0803, Csac_0978, Athe_0830)
- tupB (ABC-type tungstate transport system, periplasmic binding protein): 3 of 5 genomes (Teth514_1386, Csac_0972, Athe_0824)
- tupA (ABC-type tungstate transport system, permease protein): 3 of 5 genomes (Teth514_1387, Csac_0973, Athe_0825)
- tupC (ABC-type tungstate transport system, ATP-binding protein): 3 of 5 genomes (Teth514_1388, Csac_0974, Athe_0826)
- moeA (Molybdopterin biosynthesis protein MoeA): 3 of 5 genomes (Teth514_1390, Csac_0975, Athe_0827)
- moaB (Molybdenum cofactor biosynthesis protein MoaB): 2 of 5 genomes (Teth514_1389, CHY_0805)
- mosC (MOSC domain protein): 2 of 5 genomes (Teth514_1394, CHY_0804)
- hydN (Iron-sulfur cluster-binding protein): 1 of 5 genomes (Moth_0721)
- aor1 (Tungsten-containing aldehyde:ferredoxin oxidoreductase (EC 1.2.7.5)): 1 of 5 genomes (Moth_0722)
- modA (Molybdenum ABC transporter, periplasmic molybdenum-binding protein ModA (TC 3.A.1.8.1)): 1 of 5 genomes (Moth_1824)
- modB (Molybdenum transport system permease protein ModB (TC 3.A.1.8.1)): 1 of 5 genomes (Moth_1823)
- modC (Molybdenum transport ATP-binding protein ModC (TC 3.A.1.8.1)): 1 of 5 genomes (Moth_1822)

Biological process: Molybdopterin biosynthesis; Molybdenum homeostasis
Effector: Molybdenum
Regulator family: RF01055
